MNXR200963: reaction in the MetaNetX namespace

Reaction: 2 Fe(II)-[cytochrome b5] + an (11Z)-eicosenoyl-containing glycerolipid + O2 = 2 Fe(III)-[cytochrome b5] + a (8Z,11Z)-eicosadienoyl-containing glycerolipid + 2 H2O
Not balanced or not checked.
Compounds:
- Fe(II)-[cytochrome b5] (MNXM1090125; rheaG:10438)
- an (11Z)-eicosenoyl-containing glycerolipid (MNXM1133678; chebi:172956), C20H37O*, charge 0, SMILES [*]C(=O)CCCCCCCCC/C=C\CCCCCCCC
- O2 (MNXM735438; chebi:15379), O2, charge 0, SMILES O=O
- Fe(III)-[cytochrome b5] (MNXM1090126; rheaG:10439)
- a (8Z,11Z)-eicosadienoyl-containing glycerolipid (MNXM1133679; chebi:172957), C20H35O*, charge 0, SMILES [*]C(=O)CCCCCC/C=C\C/C=C\CCCCCCCC
- H2O (WATER; mnx:WATER), H2O, charge 0, SMILES [H]O[H]

The same reaction in each source database:
- Rhea 67660: an (11Z)-eicosenoyl-containing glycerolipid + 2 Fe(II)-[cytochrome b5] + O2 + 2 H(+) = a (8Z,11Z)-eicosadienoyl-containing glycerolipid + 2 Fe(III)-[cytochrome b5] + 2 H2O
